Guanylate kinase (gene GUK1, UniProt P46195, BMDBP01164)

Organism: Bos taurus
Type: enzyme
EC: 2.7.4.8
General function: Nucleotide transport and metabolism
Specific function: Essential for recycling GMP and indirectly, cGMP.

Associated metabolites:
ADP